Ecoli-GEM: Nitrogen Metabolism
Organism: Escherichia coli str. K-12 substr. MG1655
17 reactions and 19 genes.

- Dopamine + H2O + O2 → 3,4-Dihydroxyphenylacetaldehyde + Hydrogen peroxide + Ammonium in the periplasm. 4-(2-Aminoethyl)-1,2-benzenediol:oxygen oxidoreductase(deaminating)(flavin-containing) (EC 1.4.3.4, 1.4.9.2, 1.4.3.21, 1.4.99.4), encoded by tynA [b1386].
- Allantoin + H2O → Allantoate + H+ in the cytosol. Allantoinase (EC 3.5.2.5), encoded by allB [b0512].
- Allantoate + H2O + 2 H+ → CO2 + Ammonium + S-ureidoglycine in the cytosol. Allantoate amidinohydrolase, encoded by allC [b0516].
- H2O + S-ureidoglycine → Ammonium + (-)-Ureidoglycolate in the cytosol. Ureidoglycine aminohydrolase, encoded by allE [b0515].
- H2O + 2 H+ + (-)-Ureidoglycolate → CO2 + Glyoxylate + 2 Ammonium in the cytosol. Ureidoglycolate hydrolase (EC 3.5.3.19, 3.5.1.116), encoded by allA [b0505].
- ATP + CO2 + Ammonium ⇌ ADP + Carbamoyl phosphate + 2 H+ in the cytosol. Carbamate kinase (EC 2.7.2.2), encoded by ybcF [b0521].
- Cyanate + 3 H+ + Bicarbonate → 2 CO2 + Ammonium in the cytosol. Cyanate aminohydrolase (EC 4.2.1.104), encoded by cynS [b0340].
- H+ + NADH + 2 Nitric oxide → H2O + Nitrous oxide + NAD+ in the cytosol. NADH:flavorubredoxin oxidoreductase (EC 1.7.1.14), encoded by norW [b2711] and norV [b2710].
- Nitrate [periplasm] + Ubiquinol-8 [cytosol] → H2O [periplasm] + Nitrite [periplasm] + Ubiquinone-8 [cytosol]. Nitrate reductase (Ubiquinol-8), encoded by napG [b2205] and napC [b2202] and napH [b2204] and napA [b2206] and napB [b2203].
- 2 H+ [periplasm] + Nitrite [periplasm] + 3 Ubiquinol-8 [cytosol] → 2 H2O [periplasm] + Ammonium [periplasm] + 3 Ubiquinone-8 [cytosol]. Nitrite Reductase (Ubiquinole-8, periplasm), encoded by nrfA [b4070] and nrfB [b4071] and nrfC [b4072] and nrfD [b4073].
- 2 H+ [periplasm] + 3 Menaquinol 8 [cytosol] + Nitrite [periplasm] → 2 H2O [periplasm] + 3 Menaquinone 8 [cytosol] + Ammonium [periplasm]. Nitrite Reductase (Menaquinole-8, periplasm), encoded by nrfA [b4070] and nrfB [b4071] and nrfC [b4072] and nrfD [b4073].
- Menaquinol 8 [cytosol] + Nitrate [periplasm] → H2O [periplasm] + Menaquinone 8 [cytosol] + Nitrite [periplasm]. Nitrate reductase (Menaquinol-8) (periplasm) (EC 1.7.99.4), encoded by napA [b2206] and napB [b2203] and napC [b2202].
- NADH + 2 Nitric oxide + 2 O2 → H+ + NAD+ + 2 Nitrate in the cytosol. Nitric oxide dioxygenase (EC 1.14.12.17), encoded by hmp [b2552].
- NADPH + 2 Nitric oxide + 2 O2 → H+ + NADP+ + 2 Nitrate in the cytosol. Nitric oxide dioxygenase (EC 1.14.12.17), encoded by hmp [b2552].
- Oxalureate + Phosphate → Carbamoyl phosphate + Oxamate in the cytosol. Oxamate transcarbamoylase (EC 2.1.3.5), no gene assigned.
- H2O + O2 + Phenethylamine → Hydrogen peroxide + Ammonium + Phenylacetaldehyde in the periplasm. Phenethylamine oxidase (EC 1.4.3.4, 1.4.3.22, 1.4.3.21, 1.4.3.6), encoded by tynA [b1386].
- H2O + O2 + Tyramine → 4-Hydroxyphenylacetaldehyde + Hydrogen peroxide + Ammonium in the periplasm. Tyramine:oxygen oxidoreductase(deaminating)(flavin-containing) (periplasm) (EC 1.4.3.4, 1.4.3.22, 1.4.9.2, 1.4.3.21, 1.4.99.4), encoded by tynA [b1386].

Genes: tynA, allC, allB, ybcF, cynS, norW, norV, napG, napC, napH, napA, napB, hmp, nrfA, nrfB, nrfC, nrfD, allE, allA